CD248 antigen, endosialin
KEGG ortholog K06706
Symbol: CD248, CD164L1

[Functional classification]
  KEGG Orthology (KO) > Brite Hierarchies > Protein families: signaling and cellular processes > CD molecules
  KEGG Orthology (KO) > Brite Hierarchies > Protein families: signaling and cellular processes > Lectins
  CD molecules > Proteins
  Lectins > C-Type lectins > Others

[Genes in model organisms]
  Homo sapiens (human): CD248
  Mus musculus (house mouse): Cd248
  Rattus norvegicus (rat): Cd248
  Danio rerio (zebrafish): cd248b, cd248a

[References]
  St Croix B et al. Genes expressed in human tumor endothelium. Science 289:1197-202 (2000) doi:10.1126/science.289.5482.1197
  MacFadyen JR et al. Endosialin (TEM1, CD248) is a marker of stromal fibroblasts and is not selectively expressed on tumour endothelium. FEBS Lett 579:2569-75 (2005) doi:10.1016/j.febslet.2005.03.071
